Type: protein
Organism: Homo sapiens

Targets:
- [this protein] up-regulates the quantity of alanine (small molecule) by relocalization. PMID 12748860
- [this protein] up-regulates the quantity of glycine (small molecule) by relocalization. PMID 12748860
- [this protein] up-regulates the quantity of proline (small molecule) by relocalization. PMID 12748860

Regulator: SLC36A1
Identifier: Q7Z2H8
Protein name: Proton-coupled amino acid transporter 1